MNXR101313: M4A transamidase, endoplasmic reticulum

Reaction: Mannosyl-3-(phosphoethanolaminyl-mannosyl)-glucosaminyl-acylphosphatidylinositol (M4A) (MNXM163845) + Glycophosphatidylinositol (GPI)-anchored protein precursor (MNXM7401) = Mannosyl-3-(phosphoethanolaminyl-mannosyl)-glucosaminyl-acylphosphatidylinositol-Protein (M4A) (MNXM168295) + Glycophosphatidylinositol (GPI) signal sequence (C-terminal peptide) (MNXM6283)
Not balanced or not checked.
Compounds:
- Mannosyl-3-(phosphoethanolaminyl-mannosyl)-glucosaminyl-acylphosphatidylinositol (M4A) (MNXM163845; biggM:m_em_3gacpail)
- Glycophosphatidylinositol (GPI)-anchored protein precursor (MNXM7401; biggM:pre_prot)
- Mannosyl-3-(phosphoethanolaminyl-mannosyl)-glucosaminyl-acylphosphatidylinositol-Protein (M4A) (MNXM168295; biggM:m_em_3gacpail_prot_cho)
- Glycophosphatidylinositol (GPI) signal sequence (C-terminal peptide) (MNXM6283; biggM:gpi_sig)

The same reaction in each source database:
- BiGG M4ATAer_cho (M4A transamidase, endoplasmic reticulum): Glycophosphatidylinositol (GPI) signal sequence (C-terminal peptide) + Mannosyl-3-(phosphoethanolaminyl-mannosyl)-glucosaminyl-acylphosphatidylinositol-Protein (M4A) = Glycophosphatidylinositol (GPI)-anchored protein precursor + Mannosyl-3-(phosphoethanolaminyl-mannosyl)-glucosaminyl-acylphosphatidylinositol (M4A))
